RPP38: pathway-derived functional interactions
Reactome functional interaction network. Organism: Homo sapiens.

- RPP38 is acted on by [activation, same complex, shared input] CSNK1D, CSNK1E.
- RPP38 is acted on by [activation] BUD23.
- RPP38 is acted on by [catalysis, same complex, shared input] NOB1.
- RPP38 is functionally linked, without direction, to [same complex] BYSL, FAU, LTV1, PNO1, POP1, POP4, POP5, POP7, RIOK1, RIOK2, RPP14, RPP21, RPP25, RPP30, RPP40, RPS10, RPS11, RPS12, RPS13, RPS14, RPS15, RPS15A, RPS16, RPS17, RPS18, RPS19, RPS2, RPS20, RPS21, RPS23, RPS24, RPS25, RPS26, RPS27, RPS27A, RPS28, RPS29, RPS3, RPS3A, RPS4X, RPS4Y1, RPS5, RPS6, RPS7, RPS8, RPS9, RPSA, TSR1.
- RPP38 is functionally linked, without direction, to [shared input] RIOK3.